Class: ion channel

Ligands:
Approved drug: verapamil (channel blocker, non-selective; pIC50 3.4; human)
Ca2+ (channel blocker; pIC50 3.9; human; PMID 32494638)
Cd2+ (channel blocker, non-selective; pIC50 3.8; human)
Co2+ (channel blocker, non-selective; pIC50 3.6; human)
Gd3+ (channel blocker, non-selective; pIC50 5.6; human)

Target: NALCN
Family: Sodium leak channel, non-selective  (NALCN)
Genes: human NALCN; mouse Nalcn; rat Nalcn